# nephrocystin-1
KEGG ortholog K19657
Symbol: NPHP1

Diseases
- Joubert syndrome and related disorders (H00530)
- Nephronophthisis (H00537)
- Senior-Loken syndrome (H00538)

Functional classification
- KEGG Orthology (KO) > Brite Hierarchies > Protein families: signaling and cellular processes > Cilium and associated proteins
- Cilium and associated proteins > Primary cilia and associated proteins > Nephronophthisis-related proteins

Genes in model organisms
- Homo sapiens (human): NPHP1
- Mus musculus (house mouse): Nphp1
- Caenorhabditis elegans (nematode): nphp-1
- Rattus norvegicus (rat): Nphp1
- Danio rerio (zebrafish): nphp1

References
- Hildebrandt F and Otto E. Molecular genetics of nephronophthisis and medullary cystic kidney disease. J Am Soc Nephrol 11:1753-61 (2000)
- Donaldson JC et al. Crk-associated substrate p130(Cas) interacts with nephrocystin and both proteins localize to cell-cell contacts of polarized epithelial cells. Exp Cell Res 256:168-78 (2000) doi:10.1006/excr.2000.4822
